RHEA:59584: carnosine synthase

Enzyme classification: EC 6.3.2.11, carnosine synthase
Equation: beta-alanine + L-lysine + ATP = beta-alanyl-L-lysine + ADP + phosphate + H(+)
Left side:
- beta-alanine [β-alanine zwitterion]: CHEBI:57966; formula C3H7NO2, charge 0; SMILES [NH3+]CCC(=O)[O-]
- L-lysine [L-lysinium(1+)]: CHEBI:32551; formula C6H15N2O2, charge 1; SMILES [NH3+]CCCC[C@H]([NH3+])C(=O)[O-]
- ATP [ATP(4−)]: CHEBI:30616; formula C10H12N5O13P3, charge -4; SMILES Nc1ncnc2c1ncn2[C@@H]1O[C@H](COP(=O)([O-])OP(=O)([O-])OP(=O)([O-])[O-])[C@@H](O)[C@H]1O
Right side:
- beta-alanyl-L-lysine [β-alanyl-L-lysinium]: CHEBI:143161; formula C9H20N3O3, charge 1; SMILES [NH3+]CCCC[C@H](NC(=O)CC[NH3+])C(=O)[O-]
- ADP [ADP(3−)]: CHEBI:456216; formula C10H12N5O10P2, charge -3; SMILES Nc1ncnc2c1ncn2[C@@H]1O[C@H](COP(=O)([O-])OP(=O)([O-])[O-])[C@@H](O)[C@H]1O
- phosphate [hydrogenphosphate]: CHEBI:43474; formula HO4P, charge -2; SMILES O=P([O-])([O-])O
- H(+) [hydron]: CHEBI:15378; formula H, charge 1; SMILES [H+]
Reaction SMILES (left to right): [NH3+]CCC(=O)[O-].[NH3+]CCCC[C@H]([NH3+])C(=O)[O-].NC1=NC=NC2=C1N=CN2[C@@H]1O[C@H](COP(=O)([O-])OP(=O)([O-])OP(=O)([O-])[O-])[C@@H](O)[C@H]1O>>[NH3+]CCCC[C@H](NC(=O)CC[NH3+])C(=O)[O-].NC1=NC=NC2=C1N=CN2[C@@H]1O[C@H](COP(=O)([O-])OP(=O)([O-])[O-])[C@@H](O)[C@H]1O.O=P([O-])([O-])O.[H+]
Status: approved, chemically balanced.
Gene Ontology function: GO:0047730 carnosine synthase activity
Cross-references: KEGG R00910
Comment: Side reaction of carnosine synthase

Literature: PMID:29484990, PMID:20097752
